Caption: Overview of PAHs degradation pathway in P14. One solid arrow indicates one-step reaction and two solid arrows indicates two or more steps. Enzyme names were showed with the number of genes identified in the P14 genome. The PAHs were transformed to and acetyl CoA and succinyl CoA, then mineralized to CO2 via the TCA cycle
Paper: Genes and novel sRNAs involved in PAHs degradation in marine bacteria Rhodococcus sp. P14 revealed by the genome and transcriptome analysis. Tao Peng, et al. 3 Biotech. 2020 Mar;10(3):140. PMC7044393, F2
Pathway figure: PAHs degradation pathway in P14
